Organism: Homo sapiens
Source: Surfaceome, subclasses

Members (6):
1. SLC4A1, SLC4A10, SLC4A4, SLC4A5, SLC4A7, SLC4A8

Category: APC;SLC;SLC4